Possible Homo sapiens genes, matched automatically to the figure's text: IGF1, SIRT1, LRP5, CTNNB1, GSK3B, LEF1
Possible Mus musculus genes, matched automatically to the figure's text: Loca1, Sirt1, Lrp5, Ctnnb1, Gsk3b, Lef1, Tme

Caption: The potential pathophysiological mechanisms linking diabetes to cancer with special emphasis to the Wnt/β-catenin signalling pathway. IGF-1: Insulin-like growth factor-1; IGF-1R: Insulin-like growth factor-1 receptor; IL-1β: Interleukin-1β; IL-6: Interleukin-6; TNF-α: Tumour necrosis factor-α; IR-A: Insulin receptor-A; ROS: Reactive oxygen species; GLP-1RA: Glucagon like peptide-1 receptor agonist; MAPK: Mitogen activated protein kinase; PI3K: Phosphatidyl-inositol-3-kinase; AGEs: Advanced glycation end products; TME: Tumour microenvironment; LRP: Lipoprotein receptor-related protein; GSK3β: Glycogen synthase kinase-3β; SIRT1: Sirtuin 1 deacetylase; P300: P300 acetyl transferase; LEF: Lymphoid enhancer factor; TCF: T-cell factor.
Paper: Epidemiological link between obesity, type 2 diabetes mellitus and cancer. Cornelius J Fernandez, et al. World J Methodol. 2021 May 20;11(3):23-45. PMC8127420, F4
Pathway figure: Epidemiological link between obesity, type 2 diabetes mellitus and cancer
